# TrpR regulon

Organism: Aggregatibacter aphrophilus NJ8700
Source: RegPrecise 3
Regulator type: Transcription factor
Regulation mode: repressor
Size: 10 genes in 4 operons
Method: comparative genomics reconstruction; positions are relative to the first gene's start codon

Regulated operons:
- trpR. Site: CGCACTAGTTTAATAGTATA at -31 (score 6.2). Genes: trpR (NT05HA_1280): trp operon repressor.
- COG4221-trpB-trpA. Site: TGTACTAGTGTAGTAGTATG at -102 (score 5.3). Genes: COG4221 (NT05HA_0824): Short-chain alcohol dehydrogenase of unknown specificity; trpB (NT05HA_0825): Tryptophan synthase beta chain (EC 4.2.1.20); trpA (NT05HA_0826): Tryptophan synthase alpha chain (EC 4.2.1.20).
- trpE-trpG-HI1388.1-trpD-trpC. Site: TGTACTAGTTTAATAGTGCA at -51 (score 6.9). Genes: trpE (NT05HA_0807): Anthranilate synthase, aminase component (EC 4.1.3.27); trpG (NT05HA_0808): Anthranilate synthase, amidotransferase component (EC 4.1.3.27); HI1388.1 (NT05HA_0809): hypothetical protein; trpD (NT05HA_0810): Anthranilate phosphoribosyltransferase (EC 2.4.2.18); trpC (NT05HA_0811): Indole-3-glycerol phosphate synthase (EC 4.1.1.48) / Phosphoribosylanthranilate isomerase (EC 5.3.1.24).
- mtr. Site: TGTACTATTATAATAGTCCA at -44 (score 6.2). Genes: mtr (NT05HA_1570): Tryptophan-specific transport protein.

Biological process: Tryptophan biosynthesis
Effector: Tryptophan
Regulator family: TrpR
Regulator locus tag: NT05HA_1280
Regulog: TrpR - Pasteurellales
